2-methoxy-4-amino-5-hydroxymethylpyrimidine (cpd22412) in ModelSEED biochemistry

formula C6H9N3O2, charge 0, mass 155.0; SMILES COc1ncc(CO)c(N)n1; InChIKey ZPNHGSNYBLXGOL-UHFFFAOYSA-N

Synonyms: 4-amino-2-methoxy-5-pyrimidinemethanol; 4-amino-5-hydroxymethyl-2-methoxypyrimidine; 5-pyrimidinemethanol, 4-amino-2-methoxy-; bacimethrin; bacimethrine

MetaCyc BACIMETHRIN

Formed in:
- S-Adenosyl-L-methionine + 5-hydroxymethylcytosine <=> S-Adenosyl-homocysteine + H+ + 2-methoxy-4-amino-5-hydroxymethylpyrimidine (rxn42312)
Consumed in:
- ATP + 2-methoxy-4-amino-5-hydroxymethylpyrimidine <=> AMP + H+ + 4-amino-2-methoxy-5-hydroxymethylpyrimidine pyrophosphate (rxn47735, EC 2.7.6.-)